Dequalinium
Mus musculus, Comparative Toxicogenomics Database, MeSH D003868

Effects on cell and tissue processes:
- Dequalinium inhibits the reaction [oligomycin A results in increased negative regulation of ATP biosynthetic process], in Myocytes, Cardiac, Cell Line (PMID 28942281)
- Dequalinium inhibits the reaction [Oxygen deficiency results in increased negative regulation of ATP biosynthetic process], in Myocytes, Cardiac, Cell Line (PMID 28942281)
- Dequalinium results in decreased positive regulation of mitochondrial membrane potential, in Myocytes, Cardiac, Cell Line (PMID 28942281)
